An enzyme class
Reactions measured:
- ATP + Thymidine <-> ADP + dTMP
- ATP + Deoxyadenosine <-> ADP + dAMP
- ATP + Deoxyguanosine <-> ADP + dGMP
- ATP + 2'-Deoxycytidine <-> ADP + dCMP
- ATP + 2'-Deoxynucleoside <-> ADP + Deoxynucleoside 5'-phosphate
- CTP + Thymidine <-> dTMP + CDP
- ATP + Cytarabine <-> ADP + 1-beta-D-Arabinofuranosylcytosine 5'-monophosphate

EC 2.7.1.145, deoxynucleoside kinase (SABIO-RK enzyme)
Other names: ATP:deoxynucleoside 5'-phosphotransferase; multispecific deoxynucleoside kinase; ms-dNK; multisubstrate deoxyribonucleoside kinase; multifunctional deoxynucleoside kinase; D. melanogaster deoxynucleoside kinase; Dm-dNK
Class: Transferases > Transferring phosphorous-containing groups > Phosphotransferases with an alcohol group as acceptor